A compound

Properties
- Formula: C6H3Cl3
- Exact mass: 179.9300
- Mol weight: 181.44

Reactions
- this compound + Hydrochloric acid <=> 1,3,4,6-Tetrachloro-1,4-cyclohexadiene (R05483)
- this compound + NADH + H+ + Oxygen <=> 3,4,6-Trichloro-cis-1,2-dihydroxycyclohexa-3,5-diene + NAD+ (R06831, EC 1.14.12.26)
- this compound <=> 1,4-Dichlorobenzene (R06849)

Pathways
- Chlorocyclohexane and chlorobenzene degradation (map00361)
- Metabolic pathways (map01100)
- Microbial metabolism in diverse environments (map01120)
- Degradation of aromatic compounds (map01220)

Name of this compound: 1,2,4-Trichlorobenzene
KEGG compound C06594
Also called: Trichlorobenzene A

Cross-references
- CAS: 120-82-1
- PubChem: 8820
- ChEBI: 28222
- J-GLOBAL: J2.482A
